7,8-dihydroneopterin aldolase/epimerase/oxygenase
KEGG ortholog K01633
Symbol: folB
EC: 4.1.2.25, 5.1.99.8, 1.13.11.81

Reactions catalysed:
- 7,8-Dihydroneopterin <=> Glycolaldehyde + 6-(Hydroxymethyl)-7,8-dihydropterin (R03504)
- 7,8-Dihydroneopterin + Oxygen <=> 7,8-Dihydroxanthopterin + Formate + Glycolaldehyde (R11037)
- 7,8-Dihydroneopterin <=> 7,8-Dihydromonapterin (R11073)

Pathways:
- Folate biosynthesis (map00790)
- Metabolic pathways (map01100)
- Biosynthesis of cofactors (map01240)

Modules:
- Tetrahydrofolate biosynthesis, GTP => THF (M00126)
- Tetrahydrofolate biosynthesis, mediated by ribA and trpF, GTP => THF (M00840)

Functional classification:
- Enzymes > 1. Oxidoreductases > 1.13  Acting on single donors with incorporation of molecular oxygen (oxygenases) > 1.13.11  With incorporation of two atoms of oxygen > 1.13.11.81  7,8-dihydroneopterin oxygenase
- Enzymes > 4. Lyases > 4.1  Carbon-carbon lyases > 4.1.2  Aldehyde-lyases > 4.1.2.25  dihydroneopterin aldolase
- Enzymes > 5. Isomerases > 5.1  Racemases and epimerases > 5.1.99  Acting on other compounds > 5.1.99.8  7,8-dihydroneopterin epimerase

Genes in model organisms:
- Arabidopsis thaliana (thale cress): FOLB1, FOLB3, FOLB2
- Escherichia coli K-12 MG1655: folB
- Bacillus subtilis subsp. subtilis 168: folB
- Oryza sativa japonica (Japanese rice): 4340171, 4346285, 4347851
- Mycobacterium tuberculosis H37Rv: folB
- Pseudomonas aeruginosa PAO1: folB
- Synechocystis sp. PCC 6803: slr1626

Cross-references:
- COG: COG1539
- GO: 0004150

References:
- Lee SW et al. Identification of the genes encoding enzymes involved in the early biosynthetic pathway of pteridines in Synechocystis sp. PCC 6803. FEMS Microbiol Lett 176:169-76 (1999) doi:10.1111/j.1574-6968.1999.tb13658.x
- Haussmann C et al. Biosynthesis of pteridines in Escherichia coli. Structural and mechanistic similarity of dihydroneopterin-triphosphate epimerase and dihydroneopterin aldolase. J Biol Chem 273:17418-24 (1998) PMID:9651328
- Goyer A et al. Folate biosynthesis in higher plants. cDNA cloning, heterologous expression, and characterization of dihydroneopterin aldolases. Plant Physiol 135:103-11 (2004) doi:10.1104/pp.103.038430
- Czekster CM and Blanchard JS. One substrate, five products: reactions catalyzed by the dihydroneopterin aldolase from Mycobacterium tuberculosis. J Am Chem Soc 134:19758-71 (2012) PMID:23150985 [EC:1.13.11.81]
